iCstr1054FB23 (BioModels MODEL2304270001): Lysine degradation
Organism: Corynebacterium striatum
9 reactions and 13 genes.

1. L-aminoadipate-semialdehyde dehydrogenase (NADH), EC 1.2.1.31
   L 2 Aminoadipate 6 semialdehyde + H2O + NAD+ → L 2 Aminoadipate + 2 H+ + NADH  (default)
   Genes: I6I11_12775

2. 2 aminoadipate transaminase, EC 2.6.1.39
   2 Oxoadipate + L-Glutamate ⇌ L 2 Aminoadipate + 2-Oxoglutarate  (default)
   Genes: I6I11_10105

3. 5-aminopentanoate:2-oxoglutarate aminotransferase, EC 2.6.1.48
   5-Aminopentanoate + 2-Oxoglutarate ⇌ L-Glutamate + 5-Oxopentanoate  (default)

4. Glutarate-semialdehyde:NAD+ oxidoreductase, EC 1.2.1.20
   H2O + NAD+ + 5-Oxopentanoate ⇌ Glutarate + 2 H+ + NADH  (default)
   Genes: I6I11_08940 or I6I11_12860

5. Acetyl-CoA C-acetyltransferase, EC 2.3.1.9
   2 Acetyl-CoA ⇌ Acetoacetyl-CoA + CoA  (default)
   Genes: I6I11_08690 or I6I11_12565 or I6I11_00340

6. 3-hydroxyacyl-CoA dehydrogenase (acetoacetyl-CoA), EC 1.1.1.35
   Acetoacetyl-CoA + H+ + NADH ⇌ (S)-3-Hydroxybutanoyl-CoA + NAD+  (default)
   Genes: I6I11_08700 or I6I11_00375

7. 3-hydroxyacyl-CoA dehydratase (3-hydroxybutanoyl-CoA), EC 4.2.1.150, 4.2.1.17, 4.2.1.55
   (S)-3-Hydroxybutanoyl-CoA ⇌ Crotonoyl-CoA + H2O  (default)
   Genes: I6I11_08685 or I6I11_08695 or I6I11_00350

8. 3-hydroxyacyl-CoA dehydrogenase (acetoacetyl-CoA), EC 1.1.1.35
   (S)-3-Hydroxybutanoyl-CoA + NAD+ → Acetoacetyl-CoA + H+ + NADH  (default)
   Genes: I6I11_08700 or I6I11_00375

9. Lysine decarboxylase, EC 4.1.1.18
   H+ + L-Lysine → 1,5-Diaminopentane + CO2  (default)
   Genes: I6I11_01015

Genes: I6I11_12775, I6I11_10105, I6I11_08690, I6I11_12565, I6I11_00340, I6I11_08685, I6I11_08695, I6I11_00350, I6I11_08700, I6I11_00375, I6I11_01015, I6I11_08940, I6I11_12860